N(1)-methylnicotinamide
Homo sapiens, Comparative Toxicogenomics Database, MeSH C024058

Interactions in context:
- DEK protein results in decreased chemical synthesis of N(1)-methylnicotinamide (PMID 28558019)
- SLC22A1 results in increased import of N(1)-methylnicotinamide (PMID 9260930)
- N(1)-methylnicotinamide inhibits the reaction [SLC22A16 protein results in increased uptake of Tetraethylammonium] (PMID 15963465)
- SLC22A2 results in increased import of N(1)-methylnicotinamide (PMID 9260930)

Effects on cell and tissue processes:
- N(1)-methylnicotinamide results in increased ATP biosynthetic process, in Neurons, Cell Line, Tumor (PMID 23868305)
- N(1)-methylnicotinamide inhibits the reaction [Rotenone results in increased cell death], in Neurons, Cell Line, Tumor (PMID 23868305)
- [Ribavirin affects heterocycle metabolic process] which results in decreased abundance of N(1)-methylnicotinamide, in Lung, Cell Line, Tumor (PMID 36529159)
- N(1)-methylnicotinamide results in increased NADH dehydrogenase (ubiquinone) activity, in Neurons, Cell Line, Tumor (PMID 23868305)
- [shuanghuang shengbai affects NAD metabolic process] which affects the abundance of N(1)-methylnicotinamide, in Lung, Cell Line, Tumor, Serum (PMID 36933457)
- [epigallocatechin gallate affects regulation of cellular metabolic process] which results in decreased abundance of N(1)-methylnicotinamide, in HT29 Cells (PMID 32512070)
